luteolin glycosides biosynthesis

Organism: Arabidopsis thaliana
Source: AraCyc PMN 17

Identifier: PWY-6239
Pathway class: Flavone Biosynthesis
References: PMID 16137727, 11130659, 10924197, 11402179, 5058406, 1939145, 19561332, 17940060, 15543940, 16732514, 17977562

Summary:
Supporting evidence for this pathway in Arabidopsis thaliana col: Enzyme(s) that catalyzes one or more of the key reactions in this pathway were predicted in Arabidopsis thaliana col. However, there is some evidence in the literature that this pathway is specialized to species that do not include Arabidopsis thaliana col. Summary from MetaCyc: Flavonoids are widely distributed in the plant kingdom. Flavonoids are a highly diverse class of plant secondary metabolites (with about 9000 compounds identified so far [PMID 16137727]) derived from the phenylpropanoid pathway. Based on core structures and chemical modifications flavonoids are classified as chalcones, aurones, flavonols, flavones, flavanones, isoflavones and anthocyanins. Flavonoids serve as pigments (red and purple anthocyanin pigments), act as signals for pollinators and other organisms, participate in plant hormone signaling, facilitate pollen-tube growth, protect plants from UV-B radiation, and function as phytoalexins [PMID 11130659], [PMID 10924197], [PMID 11402179]. Flavone and flavonol-O-glycosides make up one of the largest classes of flavonoid constituents with over 2000 known structures. Although β-D-glucopyranose [PMID 5058406] and β-L-rhamnopyranose [PMID 1939145] are the most frequent O-glycoside conjugates found on flavones and flavonols, the presence of arabinose, xylose, and glucuronic acid has also been reported. The formation of luteolin-7-O-gentiobioside from luteolin 7-O-β-D-glucoside catalyzed by a flavonoid 1,6-glucosyltransferase isolated from cultured cells of Catharanthus roseus [PMID 19561332] [PMID 17940060] further extends the structural complexity of luteolin glycosides occurring in plants. Luteolin and glycosidic derivatives thereof belong to the more common flavones found in plants. Several potential functions have been ascribed to luteolin and its glycosides. In humans these compounds have been shown to exhibit anti-oxidant [PMID 15543940], [PMID 16732514], and anti-inflammatory activities [PMID 17977562].

Reaction steps:
1. UDP-α-D-glucose + luteolin => luteolin 7-O-β-D-glucoside + UDP (EC 2.4.1.81; FLAVONE-7-O-BETA-GLUCOSYLTRANSFERASE-RXN)
   enzyme: flavonol 7-O-rhamnosyltransferase, encoded by UGT89C1 (AT1G06000); evidence: PMID 17314094. Note: Utilizing transcriptome coexpression analysis comparing the correlation of the expression of known flavonoid biosynthetic genes with candidate genes a potential glycosyltransferase gene was identified in Arabidopsis thaliana. The gene (UGT89C1/At1g06000) encoded a flavonol 7-O-rhamnosyltransferase which exclusively rhamnosylated the 7-position of flavonol mono- and diglucosides and could only utilize UDP-β-L-rhamnose as sugar donor. The molecular function of the flavonol 7-O-rhamnosyltransferase was confirmed through T-DNA mutants with an transcriptional blocked UGT89C1. The metabolic profile of the knock-out mutant lacked all typical rhamnosylated compounds usually dominating the Arabidopsis wildtyp. The full length cDNA encoding the flavonol 7-O-rhamnosyltransferase was recombinant expressed in Escherichia coli and characterized in terms of catalytic properties. The flavonol 7-O-rhamnosyltransferase was able to catalyze the formation of kaempferol-3-rhamnoside-7-rhamnoside from kaempferol-3-rhamnoside, kaempferol-3-glucoside-7-rhamnoside from kaempferol-3-glucoside, kaempferol-3-O-gentiobioside-7-O-rhamnoside from kaempferol-3-gentiobioside and kaempferol 3-O-rhamnosyl(1->2)glucoside-7-O-rhamnoside from kaempferol 3-O-β-D-glucosyl-(1->2)-glucoside. When quercetin mono- and diglucosides were used as substrates the flavonol 7-O-rhamnosyltransferase converted with lower efficiency quercetin 3-O-rhamnoside to quercetin-3-rhamnoside-7-rhamnoside and with high efficiency quercetin-3-glucoside to quercetin-3-O-glucoside-7-O-rhamnoside, quercetin 3-O-sophoroside to quercetin 3-O-rhamnosyl(1->2)glucoside-7-O-rhamnoside and quercetin-3-gentiobioside to quercetin 3-O-gentiobioside-7-O-rhamnoside. The flavonol 7-O-rhamnosyltransferase was highly expressed in floral buds but showed only a low expression in roots, stems and siliques. Whereas the kaempferol glycosides dominated in leaves, quercetin glycosides were more abundant in floral buds and flowers [PMID 17314094].
   enzyme: UDP-glycosyltransferase 73B1, encoded by UGT73B1 (AT4G34138). Note: The Arabidopsis thaliana UGT73B1 gene was shown to encode a protein with glucosyltransferase activity. The enzyme was expressed in E. coli as a GST-fusion protein. The purified protein was assayed for its substrate specificity: the enzyme was shown to catalyze the glucosylation of the naturally-occuring 2-cis-abscisate, as well as its 'unnatural' counterpart (-)-ABA.
2. luteolin 7-O-β-D-glucoside + UDP-α-D-glucose => luteolin-7-O-gentiobioside + UDP + H+ (EC 2.4.1; RXN-13801)
   no enzyme is linked to this step in the database
3. luteolin 7-O-β-D-glucoside + UDP-β-L-rhamnose => H+ + UDP + luteolin 7-O-neohesperidoside (EC 2.4.1.236; RXN-5004)
   no enzyme is linked to this step in the database
   follows step 1

Genes (2): AT1G06000, UGT73B1
